Notch signaling pathway
Notch Inhibitors for Cancer Treatment. Ingrid Espinoza, et al. Pharmacol Ther. ;139(2):95-110. PMC3732476, F2

Candidate Homo sapiens genes, from OCR of the figure and alias matching: ADAM10, ADAM17, MAML1
